(1S,4R)-2-(C-substituted-aminomethyl)-4-acyl-2-thiazoline residue (cpd38719) in ModelSEED biochemistry

formula C5H6N2OR3S, charge 1; SMILES *[NH2+][C@@H](*)C1=N[C@H](C(*)=O)CS1

Synonyms: (4R)-2-[(1S)-1-C-substituted-aminomethyl]-4,5-dihydro-1,3-thiazole-4-acyl residue; a [protein]-(1S,4R)-2-(C-substituted-aminomethyl)-4-acyl-2-thiazoline; a [protein]-thiazoline

MetaCyc Protein-Thiazoline; ChEBI 145824

Formed in:
- ATP + an L-amino acyl-L-cysteinyl dipeptide residue <=> ADP + Phosphate + H+ + (1S,4R)-2-(C-substituted-aminomethyl)-4-acyl-2-thiazoline residue (rxn57844)
- ATP + an L-amino acyl-L-cysteinyl dipeptide residue <=> PPi + AMP + H+ + (1S,4R)-2-(C-substituted-aminomethyl)-4-acyl-2-thiazoline residue (rxn59515)
Consumed in:
- O2 + (1S,4R)-2-(C-substituted-aminomethyl)-4-acyl-2-thiazoline residue <=> H2O2 + (S)-2-(C-substituted-aminomethyl)-4-acyl-1,3-thiazole residue (rxn57169)